EC 3.1.2.5: hydroxymethylglutaryl-CoA hydrolase

Class: Hydrolases (EC 3.-.-.-) > Acting on ester bonds (EC 3.1.-.-) > Thiolester hydrolases (EC 3.1.2.-)
Reaction catalysed:
- (3S)-3-hydroxy-3-methylglutaryl-CoA + H2O = 3-hydroxy-3-methylglutarate + CoA + H(+)
Rhea reactions: (3S)-3-hydroxy-3-methylglutaryl-CoA + H2O = 3-hydroxy-3-methylglutarate + CoA + H(+) (RHEA:16305)
Pathways recorded on its proteins:
- Lipid metabolism; fatty acid metabolism (2)

Swiss-Prot proteins (3 in 3 organisms):
- Homo sapiens (Human): ACOT8 (O14734)
- Mus musculus (Mouse): Acot8 (P58137)
- Rattus norvegicus (Rat): Acot8 (Q8VHK0)
